# SEC14, protein SECRETION 14 (Arabidopsis thaliana)

Lipid-related gene in the LIPID MAPS Proteome Database (LMP011257). Gene ID 830073. UniProt F4JVA8, F4JVA9.

Synonyms: ARABIDOPSIS THALIANA SECRETION 14; ATSEC14; SEC14; SECRETION 14; T22F8.80; T22F8_80
Summary: encodes a protein that complements the function of a sec14(ts) mutant of S. cerevisiae